Caption: Schematic representation of the BH4 recycling pathway and eNOS coupling. BH4 is synthesized from GTP via a series of reactions involving GTPCH, 6-pyruvoyl-tetrahydropterin synthase, sepiapterin reductase (SR) and DHFR. DHFR activity can be inhibited by MTX. GFRP, GTP cyclohydrolase feedback regulatory protein. PTPS, 6-pyruvoyl-tetrahydropterin synthase.
Paper: Critical Role for Tetrahydrobiopterin Recycling by Dihydrofolate Reductase in Regulation of Endothelial Nitric-oxide Synthase Coupling. Mark J. Crabtree, et al. J Biol Chem. 2009 Oct 9;284(41):28128-28136. PMC2788863, F1
Pathway figure: Schematic representation of the BH4 recycling pathway and eNOS coupling
